IL18R1: innate immunity interactions
Curated in InnateDB. Organism: Homo sapiens.

EGR1 interacts with IL18R1 (physical association; IL18R1 dna). chromatin immunoprecipitation assay, prostate cancer cell line, PMID 19032775
GATA3 interacts with IL18R1 (physical association; IL18R1 dna). chromatin immunoprecipitation assay, T-helper 1 cell, peripheral blood, PMID 23232398
IL18R1 interacts with IL18 (physical association). biochemical, PMID 9325300; competition binding, lymphoma cell, PMID 9325300; pull down, PMID 12096920
IL18R1 interacts with IL37 (physical association). pull down, PMID 12096920
IL18R1 physically interacts with IL37 (physical interaction). pull down, PMID 12096920; solid phase assay, PMID 25654981
TBX21 interacts with IL18R1 (physical association; IL18R1 dna). chromatin immunoprecipitation assay, T-helper 1 cell, peripheral blood, PMID 23232398
TICAM2 interacts with IL18R1 (physical association). pull down, PMID 22685567